MNXR164107: reaction in the MetaNetX namespace

Reaction: a ground state blue fluorescent protein (MNXM1096768) + an excited state green fluorescent protein (MNXM1096801) = an excited state blue fluorescent protein (MNXM1096802) + a ground state green fluorescent protein (MNXM1096806)
Not balanced or not checked.
Compounds:
- a ground state blue fluorescent protein (MNXM1096768; metacycM:BFP), C19H14Ca3N3O*4, charge 6, SMILES [*]CC1=N(~[*](~[Ca+2])(~[Ca+2])~[Ca+2])C(C2=CC=C([*])C=C2)=CN=C1NC(=O)CC1=CC=C([*])C=C1
- an excited state green fluorescent protein (MNXM1096801; metacycM:Excited-GFP)
- an excited state blue fluorescent protein (MNXM1096802; metacycM:Excited-blue-fluorescent-proteins), C19H14Ca3N3O*4, charge 6, SMILES [*]CC1=N(~[*](~[Ca+2])(~[Ca+2])~[Ca+2])C(C2=CC=C([*])C=C2)=CN=C1NC(=O)CC1=CC=C([*])C=C1
- a ground state green fluorescent protein (MNXM1096806; metacycM:GFP)

The same reaction in each source database:
- MetaCyc RXN-18868: an excited state blue fluorescent protein + a ground state green fluorescent protein => an excited state green fluorescent protein + a ground state blue fluorescent protein
